NTSR1-NTSR2 complex
Homo sapiens, CORUM

The study identified the hNTR2 transmembrane 2 (TM2) to TM4 region as crucial for the formation of the dimerization interface. The co-expression of hNTR2 suppressed hNTR1-mediated adenylate cyclase/cAMP and phospholipase C activation. Whereas tagged hNTR1 expressed alone were localized to the plasma membrane, co-expression of hNTR2 caused the retention of hNTR1 in sub-cellular compartments, indicating that heterodimerization with hNTR2 interferes with the proper recruitment of hNTR1 to the plasma membrane (PMID: 19968961).

Functions: phospholipase C activity; G protein-coupled receptor signaling pathway; G protein-coupled neurotensin receptor activity; regulation of adenylate cyclase activity
Purification: coimmunoprecipitation
Reference: PMID 19968961

Subunits (2):
- NTSR1 (neurotensin receptor 1): Neurotensin receptor type 1
- NTSR2 (neurotensin receptor 2): Neurotensin receptor type 2
